Category: Cutis Laxa, Autosomal Recessive, Type IIA
Organism: Homo sapiens
Source: DisGeNet, disease

Members (3):
- ATP6V0A2, ATP6V1A, ATP6V1E1